A KEGG ortholog group

Reactions catalysed
Ubiquinone + NADH + H+ + 4 H+ <=> Ubiquinol + NAD+ + 4 H+ (R11945)
Ubiquinol + Acceptor <=> Ubiquinone + Reduced acceptor (R02166)

Pathways
Oxidative phosphorylation (map00190)
Metabolic pathways (map01100)

Modules
NADH:quinone oxidoreductase, prokaryotes (M00144)

Functional classification
Enzymes > 7. Translocases > 7.1  Catalysing the translocation of protons > 7.1.1  Linked to oxidoreductase reactions > 7.1.1.2  NADH:ubiquinone reductase (H+-translocating)

The ortholog described above: NADH-quinone oxidoreductase subunit J
KEGG ortholog K00339
Symbol: nuoJ
EC: 7.1.1.2

Genes in model organisms
Escherichia coli K-12 MG1655: nuoJ
Mycobacterium tuberculosis H37Rv: nuoJ
Pseudomonas aeruginosa PAO1: nuoJ

Cross-references
COG: COG0839
GO: 0008137
TC: 3.D.1

References
Bongaerts J et al. Transcriptional regulation of the proton translocating NADH dehydrogenase genes (nuoA-N) of Escherichia coli by electron acceptors, electron donors and gene regulators. Mol Microbiol 16:521-34 (1995) PMID:7565112
Weidner U et al. The gene locus of the proton-translocating NADH: ubiquinone oxidoreductase in Escherichia coli. Organization of the 14 genes and relationship between the derived proteins and subunits of mitochondrial complex I. J Mol Biol 233:109-22 (1993) PMID:7690854
